Possible Homo sapiens genes, matched automatically to the figure's text: UXS1

Caption: l-Rhamnose biosynthetic pathways in bacterial and plant cells. In bacteria, the three enzymatic activities are on separate polypeptides. In plants, UGD and UGER are fused into a single polypeptide (RHM isoforms) ().
Paper: Identification of an l-Rhamnose Synthetic Pathway in Two Nucleocytoplasmic Large DNA Viruses . Madhu Parakkottil Chothi, et al. J Virol. 2010 Sep;84(17):8829-8838. PMC2918987, F1
Pathway figure: l-Rhamnose biosynthetic pathways in bacterial and plant cells
